Ligand: Selplg
Organism: Mus musculus
Protein name: P-selectin glycoprotein ligand 1

Receptors in cell-cell communication lists:
1. Selp (P-selectin): listed by Baccin 2020, Cain 2020, CellChatDB v2, CellTalkDB, ConnectomeDB2025, LIANA mouse consensus, NicheNet v1, Skelly 2018; SELPLG signalling; cell-cell contact; inferred from the human pair; membrane ligand; curators' verdict: correct; PMID 19118202, 9829984, 28178038, 10713099, 22996336, 9128259
2. Sele (E-selectin): listed by Baccin 2020, Cain 2020, CellChatDB v2, CellTalkDB, ConnectomeDB2025, NicheNet v1, Skelly 2018; SELPLG signalling; cell-cell contact; inferred from the human pair; membrane ligand; curators' verdict: not expressed; PMID 20439727, 28178038, 11402070, 22996336, 8621728, 9128259
3. Sell (L-selectin): listed by Baccin 2020, Cain 2020, CellChatDB v2, CellTalkDB, ConnectomeDB2025, LIANA mouse consensus, Skelly 2018; SELPLG signalling; cell-cell contact; inferred from the human pair; membrane ligand; curators' verdict: irrelevant; PMID 8892633, 8896607, 28178038, 10725346
4. Esam (Endothelial cell-selective adhesion molecule): listed by Cain 2020, LIANA mouse consensus, NicheNet v1, Skelly 2018; predicted
5. Itgam (Integrin alpha-M): listed by Cain 2020, LIANA mouse consensus, Skelly 2018
6. Itgb2 (Integrin beta-2): listed by Cain 2020, LIANA mouse consensus, Skelly 2018
7. Cxcr2 (C-X-C chemokine receptor type 2): listed by CellTalkDB; PMID 30068506
8. Siglec1 (Sialoadhesin): listed by ConnectomeDB2025; PMID 11238599
9. Vsir (V-type immunoglobulin domain-containing suppressor of T-cell activation): listed by CellTalkDB; PMID 31645726